# nimA

Organism: Emericella nidulans
Source: iPTMnet
Note: the organism is that of the substrates

Substrates (phosphorylation sites) (1):
- nimA: T199 (UniProt); PMID 7629122
